dehydroascorbate (bicyclic form) (cpd24087) in ModelSEED biochemistry

formula C6H8O7, charge 0, mass 192.0; SMILES O=C1O[C@@H]2[C@@H](O)CO[C@]2(O)C1(O)O; InChIKey QPPOKIPSRPKDEM-VPGXFDHMSA-N

Synonyms: dehydroascorbate monohydrate

MetaCyc CPD-13907

Consumed in:
- dehydroascorbate (bicyclic form) => H+ + 2,3-Dioxo-L-gulonate (rxn23210)
- dehydroascorbate (bicyclic form) => H2O + Dehydroascorbate (rxn23211)
- H2O2 + dehydroascorbate (bicyclic form) => 3 H+ + Oxalate + Threonate (rxn23212)
- dehydroascorbate (bicyclic form) => 3 H+ + 2,3-cyclic oxalyl theronolactone (rxn23217)